# PDE7B-RUFY3 complex

Organism: Homo sapiens
Source: CORUM
Cell line: HEK293 cells
Purification: far western blotting; mass spectrometry studies of complexes; flag tag
Reference: PMID 33961781

PDE7 family specifically hydrolyses cAMP and includes two genes, PDE7A and PDE7B. Alternative splice PDE7B transcripts have been identified (e.g. PDE7B1, PDE7B2, PDE7B3) (PMID: 22014080). PDE7B was found to interact with RUFY3 that regulates endolysosomes perinuclear positioning, antigen presentation and migration in activated phagocytes (PMID: 33961781, 37463962).

Subunits (2):
- RUFY3 (RUN and FYVE domain containing 3): Protein RUFY3
- PDE7B (phosphodiesterase 7B): 3',5'-cyclic-AMP phosphodiesterase 7B

Functions: 3',5'-cyclic-AMP phosphodiesterase activity
Disease: PDE7 family is a pharmacological target in chronic lymphocytic leukaemia (CLL). PDE7B of peripheral blood mononuclear cells (PBMC) was increased at both mRNA (23-fold increase) and protein (10-fold increase) levels in patients with CLL compared with healthy donors (PMID: 22014080).
Drugs: The PDE7 family is insensitive to rolipram, the specific inhibitor of the PDE4 family, but is sensitive to isobutyl-methylxanthine (IBMX). PDE7 inhibitors BRL-50481 and IR-202 selectively increased apoptosis in CLL cells compared with normal PBMC or B cells (PMID: 22014080). Dipyridamole showed a very strong inhibition of PDE7B for mouse and human respectively (PMID: 10872825, 10814504).
